Reaction: (4R,5S)-dethiobiotin (MNXM1020) + sulfur (MNXM1107418) + S-adenosyl-L-methionine (MNXM1363767) = 5'-deoxyadenosine (MNXM1103313) + H(+) (MNXM1) + biotin (MNXM304) + L-methionine (MNXM738804)
Mass and charge balanced.
Compounds:
- (4R,5S)-dethiobiotin (MNXM1020; chebi:149473), C10H17N2O3, charge -1, SMILES C[C@@H]1NC(=O)N[C@@H]1CCCCCC(=O)[O-]
- sulfur (MNXM1107418; chebi:26833), S, charge 0, SMILES S
- S-adenosyl-L-methionine (MNXM1363767; chebi:59789), C15H23N6O5S, charge 1, SMILES C[S+](CC[C@H]([NH3+])C(=O)[O-])C[C@H]1O[C@@H](N2C=NC3=C2N=CN=C3N)[C@H](O)[C@@H]1O
- 5'-deoxyadenosine (MNXM1103313; chebi:17319), C10H13N5O3, charge 0, SMILES C[C@H]1O[C@@H](N2C=NC3=C2N=CN=C3N)[C@H](O)[C@@H]1O
- H(+) (MNXM1; mnx:PROTON), H, charge 1, SMILES [H+]
- biotin (MNXM304; chebi:57586), C10H15N2O3S, charge -1, SMILES O=C([O-])CCCC[C@@H]1SC[C@@H]2NC(=O)N[C@@H]21
- L-methionine (MNXM738804; chebi:57844), C5H11NO2S, charge 0, SMILES CSCC[C@H]([NH3+])C(=O)[O-]

The same reaction in each source database:
- BiGG: Biotin + 5'-Deoxyadenosine + H+ + L-Methionine = S-Adenosyl-L-methionine + Dethiobiotin + Sulfur
- ModelSEED: S-Adenosyl-L-methionine + S + Dethiobiotin = L-Methionine + H+ + BIOT + 5'-Deoxyadenosine

Names: Biotin synthase; BTS4; biotin synthase
EC numbers: 2.8.1.6 (biotin synthase)
Source identifiers: BiGG BTS4, ModelSEED rxn08180
MetaNetX MNXR138149
